MUC5B: pathway-derived functional interactions
Reactome functional interaction network. Organism: Homo sapiens.

- MUC5B is acted on by [catalysis] A4GNT, B3GNT2, B3GNT3, B3GNT4, B3GNT5, B3GNT6, B3GNT7, B3GNT8, B4GALT5, C1GALT1, C1GALT1C1, CHST4, GALNT1, GALNT10, GALNT11, GALNT12, GALNT13, GALNT14, GALNT15, GALNT2, GALNT3, GALNT4, GALNT5, GALNT6, GALNT7, GALNT8, GALNT9, GCNT1, GCNT3, GCNT4, ST3GAL1, ST3GAL2, ST3GAL3, ST3GAL4, ST6GAL1, ST6GALNAC2, ST6GALNAC4.
- MUC5B is functionally linked, without direction, to [same complex, shared input] CLEC10A.